Organism: Clostridioides difficile (Peptoclostridium difficile)

Sub-pathway: dUMP from dCTP (dUTP route)
Step 2 of 2: Deoxyuridine 5'-triphosphate nucleotidohydrolase, gene dut, UniProt O30931, EC 3.6.1.23
  dUTP + H2O = dUMP + diphosphate + H(+) [RHEA:10248]
  Cofactors: Mg(2+)
  Evidence for the pathway: by sequence model

Pathway: dUMP biosynthesis (pyrimidine metabolism) in Clostridioides difficile (Peptoclostridium difficile).
